riboflavin synthase (ribC, UniProt P0AFU8)

Organism: Escherichia coli K-12
EC: 2.5.1.9
Copies in the complex: 3

Function
Catalyzes the dismutation of two molecules of 6,7-dimethyl-8-ribityllumazine, resulting in the formation of riboflavin and 5-amino-6-(D-ribitylamino)uracil.

Reactions catalysed
6,7-Dimethyl-8-(1-D-ribityl)lumazine + Hydrogen Ion => Riboflavin + 5-Amino-6-ribitylamino uracil
5-Amino-6-ribitylamino uracil + 3,4-Dihydroxy-2-butanone-4-P => 6,7-Dimethyl-8-(1-D-ribityl)lumazine + 2 Water + Phosphate
Adenosine + Water => β-D-ribofuranose + Adenine